Organism: Homo sapiens

Regulation collected from pathway and interaction resources:
ATM (Serine-protein kinase ATM) acts on [this gene product] [SPIKE; PMID 17525332]
ATR (Serine/threonine-protein kinase ATR) acts on [this gene product] [SPIKE; PMID 18077418]
FOXP3 (Forkhead box protein P3) regulates transcription of [this gene product] [HTRIdb; PMID 20554955]

Intercellular roles and location: intracellular

Target: LBHD1
Identifier: Q9BQE6
Protein name: LBH domain-containing protein 1